Organism: Homo sapiens
EC: 2.7.7.49, 3.1.26.4
Specific function: Early post-infection, the reverse transcriptase converts the viral RNA genome into double-stranded viral DNA. The RNase H domain of the reverse transcriptase performs two functions. It degrades the RNA template and specifically removes the RNA primer from the RNA/DNA hybrid. Following nuclear import, the integrase catalyzes the insertion of the linear, double-stranded viral DNA into the host cell chromosome. Endogenous Pol proteins may have kept, lost or modified their original function during evolution.

Reactions:
Deoxynucleoside triphosphate + DNA(n) = Pyrophosphate + DNA(n + 1) (experimental data)

Associated metabolites:
Pyrophosphate

Gene Ontology:
Biological process: nucleic acid phosphodiester bond hydrolysis; RNA-dependent DNA replication; DNA integration; DNA recombination
Molecular function: DNA binding; RNA binding; ribonuclease H activity; RNA-directed DNA polymerase activity; zinc ion binding; metal ion binding

Protein: HERV-K_8p23.1 provirus ancestral Pol protein (gene ERVK-8, UniProt P63133, HMDBP11892); also called HERV-K115 Pol protein